Mechanism by which F1929-1458 activates anti-tumor immunity
A novel NFKB1 agonist remodels tumor microenvironment and activates dendritic cells to promote anti-tumor immunity in colorectal cancer. Ying Chen, et al. J Transl Med. 2025;23(NA). PMC12090520, F9

Schematic diagram of the mechanism by which F1929-1458 activates anti-tumor immunity. F1929-1458 binds NFKB1 to activate the NF-κB signaling pathway in tumor cells. The activation further induces cellular stress, causing tumor cells to release HMGB1-gDNA complex, ATP, and OxLDL, which in turn activate the cGAS-STING and NLRP3 inflammasome signaling pathways in DCs to produce type I IFNs and IL-1β. These cytokines together promote DCs maturation, activation and antigen presentation that ultimately enhance T cell anti-tumor immunity

Automatic matches of the figure's words to Homo sapiens gene names (unchecked): NFKB1, HMGB1, CGAS, CCR7, CD80
